MNXR179026: TRANS-RXNAVI-27596.ce.brachyexp.CPD0-1049_CPD0-1049

Reaction: PMF (MNXM01) [side 1] + octyl beta-1,6-D-galactose-alpha-D-glucose (MNXM107371) [side 2] = PMF (MNXM01) [side 2] + octyl beta-1,6-D-galactose-alpha-D-glucose (MNXM107371) [side 1]
Mass and charge balanced. Transport between compartments.
Compounds:
- PMF (MNXM01; mnx:PMF), H, charge 1, SMILES [H+]
- octyl beta-1,6-D-galactose-alpha-D-glucose (MNXM107371; chebi:71631), C20H38O11, charge 0, SMILES CCCCCCCCO[C@H]1O[C@H](CO[C@@H]2O[C@@H]([C@H](O)CO)[C@H](O)[C@H]2O)[C@@H](O)[C@H](O)[C@H]1O

The same reaction in each source database:
- ModelSEED rxn29841 (TRANS-RXNAVI-27596.ce.brachyexp.CPD0-1049_CPD0-1049): H+ [inside] + Galf-beta-1,6-Glcp-alpha-octyl [outside] = H+ [outside] + Galf-beta-1,6-Glcp-alpha-octyl [inside]
